MNXR203572: reaction in the MetaNetX namespace

Reaction: AH2 + 4-aminophenylarsonous acid + O2 = 4-aminocyclohexa-2,5-dien-1-one + A + arsenite
Not balanced or not checked.
Compounds:
- AH2 (MNXM1105763; chebi:17499), H4*, charge 0, SMILES [H][*]([H])([H])[H]
- 4-aminophenylarsonous acid (MNXM66190; chebi:50022), C6H8AsNO2, charge 0, SMILES NC1=CC=C([As](O)O)C=C1
- O2 (MNXM735438; chebi:15379), O2, charge 0, SMILES O=O
- 4-aminocyclohexa-2,5-dien-1-one (MNXM1132884; chebi:232331), C6H8NO, charge 1, SMILES [NH3+]C1C=CC(=O)C=C1
- A (MNXM35; chebi:13193), H4*, charge 0, SMILES [H][*]([H])([H])[H]
- arsenite (MNXM739272; chebi:29242), H2AsO3, charge -1, SMILES [H]O[As]([O-])O[H]

The same reaction in each source database:
- Rhea 82443: 4-aminophenylarsonous acid + AH2 + O2 = 4-aminocyclohexa-2,5-dien-1-one + arsenite + A
